Inhibition, organic anion-transporting polypeptide 1C1 (OATP1C1) leads to Brain thyroid hormone (T4/T3) decreased
Key event relationship 3652, AOP-Wiki
Upstream event: Inhibition, organic anion-transporting polypeptide 1C1 (OATP1C1)
Downstream event: Brain thyroid hormone (T4/T3) decreased

Part of:
- Decreased thyroid hormone levels in the brain regulated via transport, metabolism and TR activation leading to decreased cognition and motor function (AOP 610)